MNXR114518: S-adenosyl-L-methionine:[protein]-L-arginine N-methyltransferase ([protein]-N(omega),N(omega)'-dimethyl-L-arginine-forming)

Reaction: 2 S-adenosyl-L-homocysteine + Protein N(omega),N(omega)'-dimethyl-L-arginine + 2 H(+) = 2 S-adenosyl-L-methionine + Protein-L-arginine
Mass and charge balanced.
EC numbers: 2.1.1.320 (type II protein arginine methyltransferase)

The same reaction in each source database:
- KEGG R11220 (S-adenosyl-L-methionine:[protein]-L-arginine N-methyltransferase ([protein]-N(omega),N(omega)'-dimethyl-L-arginine-forming)): 2 S-Adenosyl-L-methionine + Protein-L-arginine <=> 2 S-Adenosyl-L-homocysteine + Protein N(omega),N(omega)'-dimethyl-L-arginine
